Reaction: S-Adenosyl-L-homocysteine + Erythromycin B <-> S-Adenosyl-L-methionine + Erythromycin D (SABIO-RK)